Target: TPM3
Organism: Homo sapiens
Identifier: P06753
Protein name: Tropomyosin alpha-3 chain

Regulation collected from pathway and interaction resources:
- IKBKE (Inhibitor of nuclear factor kappa-B kinase subunit epsilon) acts on TPM3 [HINT, PhosphoPoint, SPIKE; PMID 14743216, 17353931, 17145710]
- CHUK (Inhibitor of nuclear factor kappa-B kinase subunit alpha) acts on TPM3 [PhosphoPoint, SPIKE; PMID 14743216, 17145710]
- RIPK3 (Receptor-interacting serine/threonine-protein kinase 3) acts on TPM3 [PhosphoPoint, SPIKE; PMID 14743216, 17145710]
- TMOD1 (Tropomodulin-1) inhibits TPM3 [HPRD, SIGNOR; PMID 10871039, 8002995]
- AR (Androgen receptor) regulates transcription of TPM3 [HTRIdb; PMID 20610535]
- FOXP3 (Forkhead box protein P3) regulates transcription of TPM3 [HTRIdb; PMID 20554955]
- Small molecules without a cited paper, each acts on TPM3: 126941, 2723601 [CancerDrugsDB]
- Binding partners, no direction known: ACTB [HPRD, SPIKE; PMID 9108196, 16189514]; C1orf216 [HuRI, IntAct; PMID 21516116, 32296183]; CAVIN3 [HINT, HuRI, IntAct; PMID 33961781, 32296183]; CCHCR1 [HINT, HuRI, IntAct; PMID 25910212, 25416956, 32296183]; CFTR [HINT, SPIKE; PMID 17110338, 29924966, 17145710]; CNN1 [HPRD, SPIKE; PMID 2161834, 2455687, 16189514]; FAM9C [HuRI, IntAct; PMID 25416956, 32296183]; HSF2 [HINT, HuRI, IntAct; PMID 25910212, 25416956, 31515488, 32296183]; IFIT3 [HINT, IntAct; PMID 25910212, 21516116]; KXD1 [HINT, HPRD, HuRI, IntAct; PMID 25910212, 33961781, 16189514, 25416956, 32296183]; MAD1L1 [HINT, HuRI, IntAct; PMID 25910212, 21516116, 25416956, 32296183]; OIP5 [HINT, HuRI, IntAct; PMID 25910212, 25416956, 31515488, 32296183]; SMAD3 [HPRD, SPIKE; PMID 15527767]; SYCE1 [HINT, IntAct; PMID 25910212, 25416956]; TFPT [HINT, HPRD, HuRI, IntAct, SPIKE; PMID 25910212, 33961781, 16189514, 27107012, 32296183]; TPM3 [HINT, HPRD; PMID 31375704, 2161834, 2455687]; TPM4 [HINT, HuRI, IntAct; PMID 33961781, 32296183]

Intercellular roles and location: extracellular, intracellular, transmembrane